Organism: Mus musculus
Source: PhosphoSitePlus regulatory sites

Modified sites with a known effect (1):
- K133 ubiquitylation: RLRDEQQkSLVLSDP | function: protein degradation | note: forms an electrostatic interaction with D129, loss of K133 ubiquitylation or the K133:D129 salt bridge stabilizes IL-1B | PMID 33976225

Protein: Il1b (interleukin 1 beta)
Protein type: Cytokine
UniProt: P10749
